Data on one enzyme class from the literature (BRENDA)
Reaction: 5,6-dihydroxyindole-2-carboxylic acid + O2 = indole-5,6-quinone-2-carboxylic acid + H2O

Maina, P.K.; Shao, P.; Jia, X.; Liu, Q.; Umesalma, S.; Marin, M.; Long, D.; Concepcion-Roman, S.; Qi, H.H. Histone demethylase PHF8 regulates hypoxia signaling through HIF1alpha and H3K4me3 (2017), Biochim. Biophys. Acta, 1860, 1002-1012 .
Organisms: Homo sapiens
Natural substrates and products: histone H3 N6,N6-dimethyl-L-lysine27 + 2-oxoglutarate + O2 -> histone H3 N6-methyl-L-lysine27 + succinate + formaldehyde + CO2; enzyme PHF8 binds and stabilizes histone H3 N6,N6,N6-trimethyl-L-lysine4, PHF8 is important in maintaining H3K4me3 levels. PHF8 cooperates with KDM3A
Substrates and products: the enzyme also demethylates mono- and dimethylated H3 Lys9 (H3K9Me1/2) and monomethylated histone H4 Lys20 residue (H4K20Me1)
Function: malfunction (PHF8 knockout by the CRISPR-Cas9 system attenuates hypoxia signaling in 293T cells. Knockdown or knockout of PHF8 by RNAi or CRISPR-Cas9 system reduces the activation of HIF1alpha and the induction of HIF1alpha target genes including KDM3A. Despite the impaired hypoxia induced stabilization of HIF1alpha protein, the upregulation of KDM3A is only attenuated by PHF8 knockout. PHF8 knockdown elevates H3K9me2 at the 3'UTRs of KDM3A, VEGFA and at the TSS of ENO2 under normoxia. Knockdown of PHF8 increases H3K27me2 at the TSS of ENO2 and decreases H3K27me2 at the 3'UTR of ENO2, respective); physiological function (PHF8 regulates hypoxia inducible genes mainly through sustaining the level of trimethylated histone 3 lysine 4 (H3K4me3), an active mark in transcriptional regulation. The positive role of PHF8 in hypoxia signaling extends to hypoxia-induced neuroendocrine differentiation (NED), wherein PHF8 cooperates with KDM3A to regulate the expression of NED genes. The role of PHF8 in hypoxia signaling is associated with the presence of full-length androgen receptor in CRPC cells. PHF8 is an epigenetic factor in hypoxia signaling, and the underlying regulatory mechanisms likely apply to general cancer development involving HIF1alpha. PHF8 regulates hypoxia inducible genes mainly through sustaining the level of trimethylated histone 3 lysine 4 (H3K4me3), an active mark in transcriptional regulation. PHF8 (PHD finger protein 8) is dynamically regulated during the neuroendocrine differentiation that occurs in prostate cancer, and that the c-MYC-miR-22 axis contributes to the regulation of PHF8 in the context of androgen depletion and interleukin-6 treatment. PHF8 plays a critical role in hypoxia signaling as it positively regulates KDM3A which is a critical coactivator of key transcription factor hypoxia-inducible factor 1-alpha, HIF1alpha, indirectly sustains H3K4me3 levels on select hypoxia-inducible genes, and is required for full activation of HIF1alpha through various mechanisms. In the context of prostate cancer, PHF8 appears to execute its regulatory function during hypoxia signaling in androgen receptor-positive prostate cancer cells)
Localisation: nucleus
Source tissue: LNCaP cell; prostate cancer cell
Variants: knockdown or knockout of PHF8 by RNAi or CRISPR-Cas9 system

Bao, B.; He, Y.; Tang, D.; Li, W.; Li, H. Inhibition of H3K27me3 histone demethylase activity prevents the proliferative regeneration of Zebrafish lateral line neuromasts (2017), Front. Mol. Neurosci., 10, 51 .
Organisms: Danio rerio
Natural substrates and products: histone H3 N6,N6,N6-trimethyl-L-lysine27 + 2-oxoglutarate + O2 -> histone H3 N6,N6-dimethyl-L-lysine27 + succinate + formaldehyde + CO2
Inhibitors (-): GSK-J4 (a small molecule inhibitor, specifically inhibits the H3K27 demethylase. GSK-J4 also decreases phosphorylation of ERK1/2 (p-ERK1/2) in zebrafish larvae)
Function: malfunction (pharmacologic inhibition of H3K27 demethylase activity decreases the number of regenerated hair cells in response to neomycin damage. Inhibition by GSK-J4 cell causes cycle arrest and induces apoptosis in the regenerating neuromasts. Inhibition of H3K27me3 histone demethylase activity dramatically suppresses cell proliferation, activates caspase-3 levels in the regenerating neuromasts of the zebrafish lateral line, and increases the expression of p21 and p27 in neuromast cells and inhibited the ERK signaling pathway, inhibition of H3K27me3 histone demethylases by GSK-J4 significantly downregulates the phosphorylation of ERK1/2 in zebrafish); physiological function (H3K27 demethylases are involved in a variety of biological processes, including cell differentiation, proliferation, and cell death by regulating transcriptional activity. H3K27me3 demethylation is a key epigenetic regulator in the process of hair cell regeneration in zebrafish. The MAP kinase ERK1/2 pathway is part of the mechanism triggered by H3K27me3 inhibition to impair hair cell regeneration in zebrafish lateral line neuromasts. Specific inhibitor GSK-J4 treatment has no effect on hair cell number in the absence of neomycin damage, suggesting that H3K27 histone demethylase activity is initiated during the regeneration process to help ensure that the correct number of hair cells is regenerated)
Source tissue: hair cell (in the zebrafish lateral line neuromasts); larva; neuromast
Application: medicine (H3K27me3 histone demethylase activity might be a novel therapeutic target for the treatment of hearing loss)

Na, J.; Lee, K.; Na, W.; Shin, J.; Lee, M.; Yune, T.; Lee, H.; Jung, H.; Kim, W.; Ju, B. Histone H3K27 demethylase JMJD3 in cooperation with NF-kappaB regulates keratinocyte wound healing (2016), J. Invest. Dermatol., 136, 847-858 .
Organisms: Homo sapiens
Natural substrates and products: histone H3 N6,N6,N6-trimethyl-L-lysine27 + 2-oxoglutarate + O2 -> histone H3 N6,N6-dimethyl-L-lysine27 + succinate + formaldehyde + CO2
Function: malfunction (inactivation of JMJD3 or NF-kappaB results in aberrant keratinocyte wound healing); physiological function (histone H3K27 demethylase JMJD3 is involved in diverse biological processes such as animal development, inflammation, senescence, and apoptosis. Histone H3K27me3 demethylase JMJD3 is involved in keratinocyte differentiation andwound healing. Enzyme JMJD3 upregulation and NF-kappaB activation occur in the region of the wound edge during keratinocyte wound healing. JMJD3 interacts with NF-kappaB, resulting in increased expression of the inflammatory, matrix metalloproteinase, and growth factor genes via demethylation of H3K27me3 at the gene promoters)
Expression: up-regulated (upregulation of JMJD3 expression in scratch-wounded keratinocytes)
Source tissue: epidermis; keratinocyte (epidermal keratinocytes)
Cloning: gene KDM6B or JMJD3, quantitative PCR enzyme expression analysis
Application: medicine (regulation of JMJD3 may provide a therapeutic intervention for treating the chronic skin wounds)

Xia, M.; Yao, L.; Zhang, Q.; Wang, F.; Mei, H.; Guo, X.; Huang, W. Long noncoding RNA HOTAIR promotes metastasis of renal cell carcinoma by up-regulating histone H3K27 demethylase JMJD3 (2017), Oncotarget, 8, 19795-19802 .
Organisms: Homo sapiens
Natural substrates and products: histone H3 N6,N6,N6-trimethyl-L-lysine27 + 2-oxoglutarate + O2 -> histone H3 N6,N6-dimethyl-L-lysine27 + succinate + formaldehyde + CO2
Function: malfunction (histone demethylase JMJD3 is reduced and its target gene Snai1 expression is downregulated after HOTAIR suppression. The cell migration is inhibited in scratch test and transwell assay after HOTAIR knockdown); physiological function (long noncoding RNA HOTAIR, i.e. homeobox transcript antisense intergenic RNA, kind of non-protein coding transcripts longer than 200 nucleotides, promotes metastasis of renal cell carcinoma by upregulating histone H3K27 demethylase JMJD3. RNA HOTAIR expression is elevated in tissues of renal cell carcinoma compared to adjacent normal tissues, and positively correlates with metastasis. HOTAIR is an important promoter in metastasis of renal cell carcinoma and also plays a dual regulatory role in chromatin state by effecting both histone metylation and demethylation at different gene loci)
Expression: up-regulated (upregulation of histone H3K27 demethylase JMJD3 by long noncoding RNA HOTAIR, i.e. homeobox transcript antisense intergenic RNA, a kind of non-protein coding transcripts longer than 200 nucleotides. HOTAIR is an important promoter in metastasis of renal cell carcinoma and also plays a dual regulatory role in chromatin state by effecting both histone metylation and demethylation at different gene loci. HOTAIR can affect histone H3K27 methylation and its target genes' expression)
Source tissue: kidney; renal cell carcinoma cell

Yin, H.; Wu, H.; Zhao, M.; Zhang, Q.; Long, H.; Fu, S.; Lu, Q. Histone demethylase JMJD3 regulates CD11a expression through changes in histone H3K27 tri-methylation levels in CD4+ T cells of patients with systemic lupus erythematosus (2017), Oncotarget, 8, 48938-48947 .
Organisms: Homo sapiens
Natural substrates and products: histone H3 N6,N6,N6-trimethyl-L-lysine27 + 2-oxoglutarate + O2 -> histone H3 N6,N6-dimethyl-L-lysine27 + succinate + formaldehyde + CO2
Function: physiological function (JMJD3, as a histone demethylase, is capable of specifically removing the trimethyl group from the H3K27 lysine residue, triggering target gene activation. Histone demethylase JMJD3 regulates CD11a expression in lupus T cells through changes in histone H3K27 tri-methylation levels in CD4+ T cells of patients with systemic lupus erythematosus by affecting the H3K27me3 levels in the ITGAL (CD11a) promoter region. The monomethylation of H3K27 (H3K27me) is associated with gene activation, whereas H3K27me3 is associated with gene repression)
Source tissue: T-lymphocyte (CD4+ cells, expression analysis of enzyme in cells from healthy persons and systemic lupus erythematosus patients: significantly decreased H3K27me3 levels and increased JMJD3 binding are detected within the ITGAL (CD11a) promoter locus in SLE CD4+ T cells compared with those in healthy CD4+ T cells)
Variants: after transfecting the JMJD3 expression plasmid into normal CD4+ T cells isolated from healthy donors, upregulation of JMJD3 binding and the reduction of H3K27me3 enrichment within the CD11a promoter occurs, which increases CD11a expression and enhanced T cell auto-reactivity. In contrast, downregulation of JMJD3 by siRNA-mediated knockdown, reduces JMJD3 binding and increases H3K27me3 enrichment within the CD11a promoter, which suppresses CD11a expression and reverses the auto-reactivity of T cells in systemic lupus erythematosus patients
Cloning: overexpression of JMJD3 through the transfection of pcDNA3.1-JMJD3 into healthy donor CD4+ T cells leading to an increase in JMJD3 enrichment, a decrease in H3K27me3 enrichment within the ITGAL (CD11a) promoter, and upregulation of CD11a expression, resulting in T and B cell hyperactivity
Application: medicine (histone demethylase JMJD3 might serve as a therapeutic target for treatment of systemic lupus erythematosus, SLE)

Enzyme: EC 1.14.18.B1: 5,6-dihydroxyindole-2-carboxylic acid oxidase.
Class: Oxidoreductases > Acting on paired donors, with incorporation or reduction of molecular oxygen > With another compound as one donor, and incorporation of one atom of oxygen into the other donor
Synonyms: H3K27 demethylase, H3K27me3 histone demethylase, histone demethylase, histone H3K27 demethylase, JmjC domain-containing protein 3, JMJD3, Jumonji domain-containing protein 3, KDM6B, kdm6ba, lysine demethylase 6B, PHD finger protein 8, PHF8
KEGG pathways: Tyrosine metabolism
Maina 2017, Protein: PHF8 (Q9UPP1)
Maina 2017, Names used: histone demethylase; PHD finger protein 8; PHF8
Bao 2017, Protein: A0A1D5NSI1
Bao 2017, Names used: H3K27 demethylase; H3K27me3 histone demethylase; kdm6ba
Na 2016, Protein: KDM6B (O15054)
Na 2016, Names used: histone H3K27 demethylase; JmjC domain-containing protein 3 (UniProt); JMJD3; Jumonji domain-containing protein 3 (UniProt); KDM6B; lysine demethylase 6B (UniProt)
Xia 2017, Protein: KDM6B (O15054)
Xia 2017, Names used: histone H3K27 demethylase; JMJD3
Yin 2017, Protein: KDM6B (O15054)
Yin 2017, Names used: histone demethylase; JMJD3